Text mining of the figure suggests these Homo sapiens genes: CLOCK, BMAL1, ID2

Caption: Proposed model for the role of ID2 in clock resetting. A, serum stimulation of MEF or light activation of retinal photoreceptors, retinohypothalamic tract (RHT), and in turn, SCN neuron (, , , , ). Intracellular signaling pathways are activated culminating in the phosphorylation of CREB on Ser-133 and Ser-142 and permitting CREB binding to its response element, CRE, in the promoter region of the immediate early gene/clock gene mPer1. This promotes transcription of the target gene (, , ). The CRE and E-box elements are located in the promoter regions of the mPer1 gene. CLOCK-BMAL1 heterodimer binding to the E-box element within the gene promoter is considered responsible for rhythmic transcriptional activity in various clock and clock-controlled genes (, ). Studies in the Clock Δ19 homozygous mutant mouse suggest an additional role of this binding: that CLOCK-BMAL1 binding to the E-box element is permissive to, or gates, transcriptional activation by the CRE within the same promoter region (, ). Target gene (mPer1 and mPer2) induction by activation of the CRE is reduced in the Clock (Clk/Clk) mutant mouse SCN and MEFs following light and serum stimulation, respectively. mPer1 is a state variable of the clock and its induction or suppression is deemed critical to phase shifting of the clock (, , , ). B, in the wild type cell, the presence of ID2 interferes with the dimerization of CLOCK-BMAL1 by binding to both canonical clock proteins. ID2-CLOCK and ID2-BMAL1 cannot bind to the E-box element because ID2 lacks a basic DNA binding domain. The quantity of the available CLOCK-BMAL1 heterodimer is reduced, leading to reduced transcription of the target gene mPer1. C, in the Id2−/− cell, the number of CLOCK-BMAL1 heterodimers is increased due to the absence of ID2, thereby increasing the occurrence of binding of CLOCK-BMAL1 to the E-box element and permitting maximal activation of the promoter when there is coincidental binding of pCREB to the CRE. This results in enhanced transcription of the target gene mPer1. As mPer1 is a state variable of the clock, a larger phase shift of the clock is produced (). Additionally, a direct role for CLOCK in signaling to the mPer1 gene has also been proposed independent of the pCREB pathway, in which Ca2+ -dependent protein kinase C phosphorylation of CLOCK can regulate mPer1 induction (). Sequestration of CLOCK to the cytoplasm and reduction in the quantities of available CLOCK-BMAL1 heterodimer by ID2 could modulate this proposed signaling pathway.
Paper: The Transcriptional Repressor ID2 Can Interact with the Canonical Clock Components CLOCK and BMAL1 and Mediate Inhibitory Effects on mPer1 Expression. Sarah M. Ward, et al. J Biol Chem. 2010 Dec 10;285(50):38987-39000. PMC2998095, F7
Pathway figure: ID2 in clock resetting
